MNXR187298: reaction in the MetaNetX namespace

Reaction: H(+) + 7-[(2S)-2-amino-2-carboxylatoethyl]-5-hydroxy-2H-1,4-benzothiazine-3-carboxylate + H2O = 5-S-cysteinyldopaquinone
Mass and charge balanced.
Compounds:
- H(+) (MNXM1; mnx:PROTON), H, charge 1, SMILES [H+]
- 7-[(2S)-2-amino-2-carboxylatoethyl]-5-hydroxy-2H-1,4-benzothiazine-3-carboxylate (MNXM818596; metacycM:CPD-20263), C12H11N2O5S, charge -1, SMILES [NH3+][C@@H](CC1=CC(O)=C2N=C(C(=O)[O-])CSC2=C1)C(=O)[O-]
- H2O (WATER; mnx:WATER), H2O, charge 0, SMILES [H]O[H]
- 5-S-cysteinyldopaquinone (MNXM818595; chebi:195518), C12H14N2O6S, charge 0, SMILES [NH3+][C@@H](CSC1=CC(C[C@H]([NH3+])C(=O)[O-])=CC(=O)C1=O)C(=O)[O-]

The same reaction in each source database:
- MetaCyc RXN-18896: 5-S-cysteinyldopaquinone => 7-[(2S)-2-amino-2-carboxylatoethyl]-5-hydroxy-2H-1,4-benzothiazine-3-carboxylate + H2O + H+
- ModelSEED rxn47156: 5-S-cysteinyldopaquinone = H2O + H+ + 7-[(2S)-2-amino-2-carboxylatoethyl]-5-hydroxy-2H-1,4-benzothiazine-3-carboxylate
